Organism: Homo sapiens

Regulation collected from pathway and interaction resources:
1. AR (Androgen receptor) regulates transcription of [this gene product] [HTRIdb; PMID 20610535]
2. Binding partners, no direction known: DPM3 [BioGRID, HINT, HPRD, IntAct; PMID 10835346, 16280320, 10944123, 23856421]; ILK [HINT, IntAct, SPIKE; PMID 17353931, 25852190, 17145710]; TDO2 [HINT, IntAct; PMID 25910212, 25416956]; ZBTB16 [HPRD, SPIKE; PMID 16169070]

Intercellular roles and location: intracellular

Target: DPM1
Identifier: O60762
Protein name: Dolichol-phosphate mannosyltransferase subunit 1